MNXR144794: Isobranched carbiolipin synthesis

Reaction: Isobranched carbiolipin (MNXM18746) = 0.0002371 Isoheptadecanoylcardiolipin (B. subtilis) (MNXM6297) + 0.0002469 Isohexadecanoylcardiolipin (B. subtilis) (MNXM6298) + 0.0002576 Isopentadecanoylcardiolipin (B. subtilis) (MNXM6301)
Not balanced or not checked.

The same reaction in each source database:
- ModelSEED rxn12463 (Isobranched carbiolipin synthesis): 0.0002371 Isoheptadecanoylcardiolipin (B. subtilis) + 0.0002576 Isopentadecanoylcardiolipin (B. subtilis) + 0.0002469 Isohexadecanoylcardiolipin (B. subtilis) = Isobranched carbiolipin
